Candidate Homo sapiens genes, from OCR of the figure and alias matching: NR2C1, MPO

Caption: The biosynthetic pathway of tropane alkaloids in the plant species of Solanaceae.
Paper: Enhancing Tropane Alkaloid Production Based on the Functional Identification of Tropine-Forming Reductase in Scopolia lurida, a Tibetan Medicinal Plant. Kaihui Zhao, et al. Front Plant Sci. 2017;8:1745. PMC5650612, F1
Pathway figure: The biosynthetic pathway of tropane alkaloids in the plant species of Solanaceae
